Pathway figure: Enzymatic cascade involving the renin-angiotensin system, key receptor systems, and biological effects
Paper: The renin-angiotensin system: going beyond the classical paradigms. Robson Augusto Souza Santos, et al. Am J Physiol Heart Circ Physiol. 2019 May 1;316(5):H958-H970. PMC7191626, F1
Candidate Homo sapiens genes, from OCR of the figure and alias matching: ACE2, ACE, AR

Caption: Enzymatic cascade involving the renin-angiotensin system, key receptor systems, and biological effects. A: renin-angiotensin system cascade showing the angiotensin peptide metabolic pathway. ANG I is cleaved by angiotensin-converting enzyme (ACE) to ANG II, which is metabolized by ACE2 to ANG-(1−7). ANG II binds to ANG II type 1 receptors (AT1Rs) and ANG II type 2 receptors (AT2Rs), whereas ANG-(1−7) binds to Mas receptors (MasRs) and opposes ANG II/AT1R actions. B: decreased ACE2 shifts the balance in the renin-angiotensin system toward the ANG II/AT1R axis, resulting in the progression of cardiovascular disease. Increased ACE2 shifts the balance to the ANG-(1−7)/Mas axis, leading to protection from cardiovascular disease. ADH, antidiuretic hormone; APA, aminopeptidase A; PCP, prolyl carboxypeptidase (also known as angiotensinase C). [Reproduced with permission from Ref. .]
